Organism: Streptomyces coelicolor A3(2)
Source: RegPrecise 3
Regulator type: RNA regulatory element
Size: 4 genes in 1 operons
Method: comparative genomics reconstruction; positions are relative to the first gene's start codon

Regulated operons:
- ribE-pnuX-SC6D7A.04c-ribH. Element: GCAGCGCACTCCGGG... at -280 (score 89.8). Genes: ribE (SCO1443): Riboflavin synthase alpha chain (EC 2.5.1.9); pnuX (SCO1442): Riboflavin transporter PnuX; SC6D7A.04c (SCO1441): 3,4-dihydroxy-2-butanone 4-phosphate synthase / GTP cyclohydrolase II (EC 3.5.4.25); ribH (SCO1440): 6,7-dimethyl-8-ribityllumazine synthase (EC 2.5.1.9).

Regulon: FMN regulon
Biological process: Riboflavin biosynthesis
Effector: Flavin mononucleotide
Regulator family: RF00050
Regulog: FMN - Streptomycetaceae
